Brief diagrammatic representation of radiation injury and the mode of action of radiation countermeasures at advanced stages of development
Radiation countermeasure agents: an update (2011 – 2014). Vijay K Singh, et al. Expert Opin Ther Pat. 2014 Nov;24(11):1229-1255. PMC4438421, F2

Brief diagrammatic representation of radiation injury and the mode of action of radiation countermeasures at advanced stages of development. This simplified response pathway of a subject's irradiation shows that radiation exposure induces free radicals, DNA breaks and apoptosis. The various radiation countermeasures reduce the injurious effects of irradiation through different pathways as indicated by colored arrows. Only the drugs with well-understood mechanism of action are included and may have been indicated at multiple points, as several drugs work through several pathways. Red arrows indicate inhibition of deleterious effects of radiation injury and green arrows indicate enhancement of recovery.
